Pathway: phosphatidylglycerol biosynthesis
Organism: Staphylococcus aureus (strain MRSA252)

Class: Phospholipid metabolism

Sub-pathway: phosphatidylglycerol from CDP-diacylglycerol
Step 1 of 2: CDP-diacylglycerol--glycerol-3-phosphate 3-phosphatidyltransferase, gene pgsA (SAR1259), UniProt Q6GHF2, EC 2.7.8.5
  a CDP-1,2-diacyl-sn-glycerol + sn-glycerol 3-phosphate = a 1,2-diacyl-sn-glycero-3-phospho-(1'-sn-glycero-3'-phosphate) + CMP + H(+) [RHEA:12593]
  Location: Cell membrane; Multi-pass membrane protein
  Function: This protein catalyzes the committed step to the synthesis of the acidic phospholipids.
